Relations of Homo sapiens SUGP2 in Comparative Toxicogenomics Database, through Pathway Commons
Gene-to-gene relations here were derived automatically, often by joining two papers through a shared chemical. They need not mean that one gene acts on the other.

SUGP2 has its expression controlled by FGF2 [PMID 37664457]; INS [PMID 28628672]; NOG [PMID 27188386].
SUGP2 has its state changed by OGA.
SUGP2 is affected by 2-methylcholine [PMID 21179406]; 3-isobutyl-1-methyl-7H-xanthine [PMID 28628672]; 4,4'-sulfonyldiphenol [PMID 28628672]; 5-aza-2'-deoxycytidine [PMID 23300844]; AM-251 [PMID 16500647]; FR900359 [PMID 37730182]; Resveratrol [PMID 23557933]; acrolein [PMID 32699268]; alpha-pinene [PMID 32699268]; benzo[a]pyrene [PMID 20064835]; bisphenol A [PMID 28628672]; bisphenol F [PMID 28628672]; butanal [PMID 26079696]; caffeine [PMID 35688186]; cisplatin [PMID 23300844]; cobalt dichloride [PMID 19376846]; copper(II) sulfate [PMID 19549813]; crocidolite asbestos [PMID 29523930]; dexamethasone [PMID 28628672]; dorsomorphin [PMID 27188386]; doxorubicin [PMID 29803840]; enzyme inhibitor [PMID 23301498]; indometacin [PMID 28628672]; ivermectin [PMID 32959892]; leflunomide [PMID 28988120].
SUGP2 is affected by methotrexate [PMID 17400583]; methylmercury chloride [PMID 28001369]; ozone [PMID 32699268]; ribonucleotide; temozolomide [PMID 31758290]; tert-butyl hydroperoxide [PMID 15336504]; testosterone enanthate [PMID 17440010]; trichostatin A [PMID 26272509, 27188386]; valproic acid [PMID 23179753, 26272509, 27188386, 28001369, 29154799]; volatile organic compound [PMID 32699268].